Equation: [(3R)-hydroxybutanoate](n) + H2O = [(3R)-hydroxybutanoate](n-4) + (3R)-hydroxybutanoate tetramer + H(+)
Left side:
- [(3R)-hydroxybutanoate](n): POLYMER:14464; formula HO(C4H6O2)n, charge (-1)(0)n; polymer of CHEBI:8298
- H2O [water]: CHEBI:15377; formula H2O, charge 0; SMILES O
Right side:
- [(3R)-hydroxybutanoate](n-4): POLYMER:14521; formula HO(C4H6O2)n-4, charge (-1)(0)n-4; polymer of CHEBI:8298
- (3R)-hydroxybutanoate tetramer [(3R)-3-{[(3R)-3-{[(3R)-3-{[(3R)-3-hydroxybutanoyl]oxy}butanoyl]oxy}butanoyl]oxy}butanoate]: CHEBI:140384; formula C16H25O9, charge -1; SMILES C[C@H](CC(=O)[O-])OC(=O)C[C@@H](C)OC(=O)C[C@@H](C)OC(=O)C[C@@H](C)O
- H(+) [hydron]: CHEBI:15378; formula H, charge 1; SMILES [H+]
Status: approved, chemically balanced.

Enzymes curated in Swiss-Prot (1 proteins, 1 organisms):
- Ralstonia pickettii (Burkholderia pickettii): (P12625)

Literature: PMID:11217416, PMID:10506180

Enzyme classification: EC 3.1.1.75, poly(3-hydroxybutyrate) depolymerase
Cross-references: KEGG R05797
Rhea entry RHEA:56400.
